A compound

[Properties]
- Formula: C10H18O4
- Exact mass: 202.1205
- Mol weight: 202.25

This compound is Diethyl adipate.
KEGG compound C14566
Also called: Diethyl hexanedioate

[Cross-references]
- CAS: 141-28-6
- PubChem: 17395566
- ChEBI: 34697
- J-GLOBAL: J5.805J
